MNXR101690: Molybdate exchange

Reaction: molybdate (MNXM726092) [side 1] = molybdate (MNXM726092) [side 2]
Mass and charge balanced. Transport between compartments.
Compounds:
- molybdate (MNXM726092; chebi:36264), MoO4, charge -2, SMILES O=[Mo](=O)([O-])[O-]

The same reaction in each source database:
- BiGG EX_mobd_e (Molybdate exchange): Molybdate [model boundary] = Molybdate [extracellular]
- BiGG MOBDtex (Molybdate transport via diffusion (extracellular to periplasm)): Molybdate [periplasm] = Molybdate [extracellular]
- Rhea 34907: molybdate(in) = molybdate(out)
- ModelSEED rxn08956 (molybdate transport via diffusion (extracellular to periplasm); MOBDtex; TRANS-RXN4LZ-7588.ce; molybdate transport via diffusion): Molybdate [inside] = Molybdate [outside]
- ModelSEED rxn29245 (TRANS-RXN4LZ-7588.ce; molybdate transport via diffusion): Molybdate [outside] = Molybdate [inside]
